sigH (ECF RNA polymerase sigma factor SigH, sigH, UniProt P9WGH9)

Organism: Mycobacterium tuberculosis H37Rv

Function:
Sigma factors are initiation factors that promote the attachment of RNA polymerase to specific initiation sites and are then released. Extracytoplasmic function (ECF) sigma factors are held in an inactive form by a cognate anti-sigma factor (RshA) until released. This sigma factor is involved in heat shock and oxidative stress responses; it positively regulates the expression of itself, sigE, sigB and a number of transcriptional regulators as well as other effectors of heat and oxidative stress, leading to direct and indirect control of up to 25% of the bacterial genome. Modulates expression of host genes for intercrine beta (chemokine CC) and apoptosis, altering the host immune response.

Regulation:
sigH inhibits (-) rshA
sigH activates (+) sigH
rshA inhibits (-) sigH